Possible Homo sapiens genes, matched automatically to the figure's text: CFTR, ADRB2, ADCY1, ADCY2, ADCY3, ADCY4, ADCY5, ADCY6, ADCY7, ADCY8, ADCY9, ADCY10, PRKAR1A, PRKAR1B, PRKAR2A, PRKAR2B, PRKACA, PRKACB, PRKACG, ATP8A2, APRT, MFAP1, PDE4A, PDE4B, PDE4C, PDE4D, PDE3A, VDAC1, VDAC2, VDAC3

Caption: Binding of selective agonists to the IPR or βAR results in activation of Gs and, subsequently, AC leading to increases in cAMP. In the IPR pathway, increases in cAMP are regulated by PDE3 while in the βAR pathway, cAMP is hydrolysed by PDEs 2 and 4. In both pathways increases in cAMP activate PKA and, subsequently, CFTR. The final conduit for ATP release in the IPR signalling pathway is VDAC while the distinct channel responsible for ATP release in the βAR signalling pathway remains to be determined. Abbreviations: β2AR, β2-adrenergic receptor; IPR, prostacyclin receptor; Gs, heterotrimeric G protein; PDE3A, phosphodiesterase 3A; PDE2, phosphodiesterase 2; PDE4, phosphodiesterase 4; cAMP, cyclic adenosine monophosphate; AMP, adenosine monophosphate; AC, adenylyl cyclase; PKA, protein kinase A; CFTR, cystic fibrosis transmembrane conductance regulator; VDAC, voltage dependent anion channel; ATP, adenosine triphosphate; (+), activation; (−), inhibition. Both phosphodiesterase 5 (PDE5) () and exchange proteins activated by cAMP (EPACs) () are present in erythrocytes and their interaction with the IPR and βAR signalling pathways is under investigation.
Paper: Regulation of blood flow distribution in skeletal muscle: role of erythrocyte-released ATP. Mary L Ellsworth, et al. J Physiol. 2012 Oct 15;590(Pt 20):4985-4991. PMC3497557, F2
Pathway figure: Regulation of blood flow distribution in skeletal muscle: role of erythrocyte-released ATP
